LDHB (Homo sapiens): relations recorded in HumanCyc
These relations were computed from reaction records, so a cited paper may support only one of the underlying steps.

LDHB catalyses a step that follows the step catalysed by AGXT [PMID 6783036, 11276087]; AGXT2 [PMID 11276087, 20018850]; CTH [PMID 10108, 21765, 6461656, 10727430, 11276087, 15189131 and 2 more]; GPT [PMID 1931970, 2440048, 11276087, 11377399, 11863375, 15240094]; GPT2 [PMID 2440048, 11276087, 11377399, 11863375, 15240094]; HOGA1 [PMID 11276087, 21998747]; KYAT1 [PMID 7883047, 11276087]; KYAT3 [PMID 11276087]; LDHD [PMID 2440048, 11276087, 11377399, 11955284, 12127981, 15240094]; ME1 [PMID 1935931, 1993674, 1996957, 2440048, 3435492, 7757881 and 10 more]; ME2 [PMID 11276087]; ME3 [PMID 11276087]; MPST [PMID 2440048, 4828222, 11276087, 11377399, 15240094, 16107337]; NPL [PMID 1996957, 2440048, 3435492, 11276087, 11377399, 16147865 and 4 more]; PKLR [PMID 1896471, 1996957, 2040271, 2440048, 3126495, 3435492 and 12 more]; PKM [PMID 1854723, 1896471, 1996957, 2040271, 2440048, 3126495 and 15 more]; SDS [PMID 10108, 21765, 11276087, 12361482, 18342636]; SLC16A1 [PMID 11276087]; SLC16A7 [PMID 10108, 21765, 2440048, 7835905, 8476015, 9425115 and 13 more]; SLC16A8 [PMID 2440048, 7835905, 8476015, 9425115, 9508842, 9649795 and 10 more].